Relations of Homo sapiens FOXD4L1 in Comparative Toxicogenomics Database, through Pathway Commons

FOXD4L1 is affected by aflatoxin B1 [PMID 27153756]; aristolochic acid A [PMID 33212167]; hydralazine [PMID 17183730]; valproic acid [PMID 17183730].